L-methionine biosynthesis via de novo pathway in Saccharolobus islandicus (strain Y.G.57.14 / Yellowstone #1) (Sulfolobus islandicus)

Class: Amino-acid biosynthesis

Member: Methionine synthase, gene metE (YG5714_1812), UniProt C3N775, EC 2.1.1.-
  Cofactors: Zn(2+)
  Function: Catalyzes the transfer of a methyl group to L-homocysteine resulting in methionine formation. The physiological methyl donor is unknown.
  Evidence for the pathway: by sequence model
